# Carnitine shuttle

Organism: Homo sapiens
Source: MitoCarta3.0 (Rath et al. 2021, PMID:33174596)

Members (5):
- CPT1A (carnitine palmitoyltransferase 1A): (outer membrane)
- CPT1C (carnitine palmitoyltransferase 1C): (outer membrane)
- SLC25A20 (solute carrier family 25 member 20): (inner membrane)
- CPT2 (carnitine palmitoyltransferase 2): (inner membrane)
- CPT1B (carnitine palmitoyltransferase 1B): (outer membrane)

Parent terms: is a Metals and cofactors
